Ionomycin (part 3 of 4)
Homo sapiens, Comparative Toxicogenomics Database, MeSH D015759

- pomalidomide promotes the reaction [[Tetradecanoylphorbol Acetate co-treated with Ionomycin] results in increased secretion of IL2 protein] (PMID 16241859)
- Pyrazoles analog inhibits the reaction [[Tetradecanoylphorbol Acetate co-treated with Ionomycin] results in increased expression of IL2 mRNA] (PMID 11592964)
- Pyrazoles analog inhibits the reaction [[Tetradecanoylphorbol Acetate co-treated with Ionomycin] results in increased secretion of IL2 mRNA] (PMID 11592964)
- [Pyrimethamine co-treated with Ionomycin co-treated with Tetradecanoylphorbol Acetate] results in decreased expression of IL2 mRNA (PMID 29594315)
- pyrrolidine dithiocarbamic acid inhibits the reaction [[Tetradecanoylphorbol Acetate co-treated with Ionomycin] results in increased expression of IL2 mRNA] (PMID 15477007)
- Quercetin inhibits the reaction [[Tetradecanoylphorbol Acetate co-treated with Ionomycin] results in increased expression of IL2 mRNA] (PMID 19880376)
- Resveratrol inhibits the reaction [[Tetradecanoylphorbol Acetate co-treated with Ionomycin] results in increased expression of IL2 protein] (PMID 16154495)
- [Ribavirin co-treated with Ionomycin co-treated with Tetradecanoylphorbol Acetate] results in increased expression of IL2 mRNA (PMID 29594315)
- rottlerin inhibits the reaction [pomalidomide promotes the reaction [[Tetradecanoylphorbol Acetate co-treated with Ionomycin] results in increased expression of IL2 protein]] (PMID 16241859)
- SB 203580 inhibits the reaction [norcantharidin inhibits the reaction [[Ionomycin co-treated with Tetradecanoylphorbol Acetate] results in increased secretion of IL2 protein]] (PMID 21075198)
- [Sirolimus co-treated with Ionomycin co-treated with Tetradecanoylphorbol Acetate] results in increased expression of IL2 mRNA (PMID 29594315)
- Sodium Acetate inhibits the reaction [[Ionomycin co-treated with Tetradecanoylphorbol Acetate] results in increased activity of IL2 protein] (PMID 17615583)
- sodium bichromate inhibits the reaction [[Ionomycin co-treated with Tetradecanoylphorbol Acetate] results in increased secretion of IL2 protein] (PMID 17685462)
- [sodium bromate co-treated with Ionomycin co-treated with Tetradecanoylphorbol Acetate] results in decreased expression of IL2 mRNA (PMID 29594315)
- [Sulfasalazine co-treated with Ionomycin co-treated with Tetradecanoylphorbol Acetate] results in decreased expression of IL2 mRNA (PMID 29594315)
- [Tacrolimus co-treated with Ionomycin co-treated with Tetradecanoylphorbol Acetate] results in decreased expression of IL2 mRNA (PMID 29594315)
- tert-Butyl Alcohol inhibits the reaction [[4-O-methyl-12-O-tetradecanoylphorbol 13-acetate co-treated with Ionomycin] results in increased expression of IL2 protein] (PMID 18423386)
- [Tetradecanoylphorbol Acetate co-treated with Ionomycin] results in increased expression of IL2 mRNA (PMID 11592964, 12812920, 15477007)
- [Tetradecanoylphorbol Acetate co-treated with Ionomycin] results in increased expression of IL2 protein (PMID 12812920, 16154495, 16241859)
- [Tetradecanoylphorbol Acetate co-treated with Ionomycin] results in increased secretion of IL2 mRNA (PMID 11592964)
- [Tetradecanoylphorbol Acetate co-treated with Ionomycin] results in increased secretion of IL2 protein (PMID 15379866, 16241859)
- [Trichloroacetic Acid co-treated with Tetradecanoylphorbol Acetate co-treated with Ionomycin] results in increased expression of IL2 mRNA (PMID 26343699)
- [Trichloroacetic Acid co-treated with Tetradecanoylphorbol Acetate co-treated with Ionomycin] results in increased expression of IL2 protein (PMID 26343699)
- [Trichloroethylene co-treated with Tetradecanoylphorbol Acetate co-treated with Ionomycin] results in increased expression of IL2 mRNA (PMID 26343699)
- [Trichloroethylene co-treated with Tetradecanoylphorbol Acetate co-treated with Ionomycin] results in increased expression of IL2 protein (PMID 26343699)
- [triethanolamine co-treated with Ionomycin co-treated with Tetradecanoylphorbol Acetate] results in decreased expression of IL2 mRNA (PMID 29594315)
- U 0126 inhibits the reaction [[4-O-methyl-12-O-tetradecanoylphorbol 13-acetate co-treated with Ionomycin] results in increased expression of IL2 protein] (PMID 18423386)
- [Vehicle Emissions co-treated with Ionomycin co-treated with Tetradecanoylphorbol Acetate] results in decreased expression of IL2 mRNA (PMID 29594315)
- [Warfarin co-treated with Ionomycin co-treated with Tetradecanoylphorbol Acetate] results in increased expression of IL2 mRNA (PMID 29594315)
- Zinc deficiency affects the reaction [[Tetradecanoylphorbol Acetate co-treated with Ionomycin] results in increased expression of IL2 mRNA] (PMID 12812920)
- Zinc Sulfate inhibits the reaction [Ionomycin results in increased expression of IL2 mRNA] (PMID 16055081)
- Cyclosporine inhibits the reaction [Ionomycin results in increased secretion of IL2RA protein] (PMID 8586487)
- [Dichloroacetic Acid co-treated with Tetradecanoylphorbol Acetate co-treated with Ionomycin] results in increased expression of IL2RA protein (PMID 26343699)
- [Ionomycin co-treated with Tetradecanoylphorbol Acetate] results in increased secretion of IL2RA protein (PMID 8586487)
- Sirolimus inhibits the reaction [[Ionomycin co-treated with Tetradecanoylphorbol Acetate] results in increased secretion of IL2RA protein] (PMID 8586487)
- Sirolimus inhibits the reaction [Ionomycin results in increased secretion of IL2RA protein] (PMID 8586487)
- [Trichloroacetic Acid co-treated with Tetradecanoylphorbol Acetate co-treated with Ionomycin] results in increased expression of IL2RA protein (PMID 26343699)
- [Trichloroethylene co-treated with Tetradecanoylphorbol Acetate co-treated with Ionomycin] results in increased expression of IL2RA protein (PMID 26343699)
- [bathocuproine sulfonate co-treated with pyrrolidine dithiocarbamic acid] inhibits the reaction [[Tetradecanoylphorbol Acetate co-treated with Ionomycin] results in increased expression of IL2RB mRNA] (PMID 15477007)
- pyrrolidine dithiocarbamic acid inhibits the reaction [[Tetradecanoylphorbol Acetate co-treated with Ionomycin] results in increased expression of IL2RB mRNA] (PMID 15477007)
- [Tetradecanoylphorbol Acetate co-treated with Ionomycin] results in increased expression of IL2RB mRNA (PMID 15477007)
- 4'-hydroxydiclofenac affects the reaction [[Ionomycin co-treated with Tetradecanoylphorbol Acetate] results in increased secretion of IL4 protein] (PMID 29777833)
- Amiodarone inhibits the reaction [[Ionomycin co-treated with Tetradecanoylphorbol Acetate] results in increased expression of IL4 protein] (PMID 25073960)
- [Ionomycin co-treated with Tetradecanoylphorbol Acetate] results in increased expression of IL4 protein (PMID 25073960)
- [Ionomycin co-treated with Tetradecanoylphorbol Acetate] results in increased secretion of IL4 protein (PMID 17685462, 29777833)
- sodium bichromate inhibits the reaction [[Ionomycin co-treated with Tetradecanoylphorbol Acetate] results in increased secretion of IL4 protein] (PMID 17685462)
- [Tetradecanoylphorbol Acetate co-treated with Ionomycin] results in increased expression of IL4 protein (PMID 17572062)
- 2-hydroxy-4-(2,2,3,3,3-pentafluoropropoxy)benzoic acid inhibits the reaction [[Tetradecanoylphorbol Acetate co-treated with Ionomycin] results in increased expression of IL5 mRNA] (PMID 17475810)
- Cyclosporine inhibits the reaction [[Tetradecanoylphorbol Acetate co-treated with Ionomycin] results in increased expression of IL5 mRNA] (PMID 17475810)
- [Ionomycin co-treated with Tetradecanoylphorbol Acetate] results in increased secretion of IL5 protein (PMID 17685462)
- sodium bichromate inhibits the reaction [[Ionomycin co-treated with Tetradecanoylphorbol Acetate] results in increased secretion of IL5 protein] (PMID 17685462)
- [Tetradecanoylphorbol Acetate co-treated with Ionomycin] results in increased expression of IL5 mRNA (PMID 17475810)
- [Tetradecanoylphorbol Acetate co-treated with Ionomycin] results in increased expression of IL5 protein (PMID 17572062)
- 4'-hydroxydiclofenac affects the reaction [[Ionomycin co-treated with Tetradecanoylphorbol Acetate] results in increased secretion of IL6 protein] (PMID 29777833)
- Acetaminophen affects the reaction [[Ionomycin co-treated with Tetradecanoylphorbol Acetate] results in increased secretion of IL6 protein] (PMID 29777833)
- bisphenol A affects the reaction [[Ionomycin co-treated with Tetradecanoylphorbol Acetate] results in increased secretion of IL6 protein] (PMID 29777833)
- Diclofenac affects the reaction [[Ionomycin co-treated with Tetradecanoylphorbol Acetate] results in increased secretion of IL6 protein] (PMID 29777833)
- [Ionomycin co-treated with Lipopolysaccharides] results in increased expression of IL6 protein (PMID 20682585)
- [Ionomycin co-treated with Tetradecanoylphorbol Acetate] results in increased secretion of IL6 protein (PMID 17685462, 29777833)
- Ionomycin promotes the reaction [Lipopolysaccharides results in increased expression of IL6 mRNA] (PMID 20682585)
- sodium bichromate inhibits the reaction [[Ionomycin co-treated with Tetradecanoylphorbol Acetate] results in increased secretion of IL6 protein] (PMID 17685462)
- [Tetradecanoylphorbol Acetate co-treated with Ionomycin] results in increased expression of IL6 mRNA (PMID 18434080)
- [Tetradecanoylphorbol Acetate co-treated with Ionomycin] results in increased expression of IL6 protein (PMID 17572062)
- pyrrolidine dithiocarbamic acid inhibits the reaction [[Tetradecanoylphorbol Acetate co-treated with Ionomycin] results in increased expression of IRF4 mRNA] (PMID 15477007)
- [Tetradecanoylphorbol Acetate co-treated with Ionomycin] results in increased expression of IRF4 mRNA (PMID 15477007)
- Amiodarone inhibits the reaction [[Ionomycin co-treated with Tetradecanoylphorbol Acetate] results in increased activity of JUN protein] (PMID 25073960)
- bathocuproine sulfonate inhibits the reaction [pyrrolidine dithiocarbamic acid promotes the reaction [[Tetradecanoylphorbol Acetate co-treated with Ionomycin] results in increased expression of JUN protein]] (PMID 15477007)
- Capsaicin inhibits the reaction [[Tetradecanoylphorbol Acetate co-treated with Ionomycin] results in increased expression of JUN protein] (PMID 9580328)
- [Ionomycin co-treated with Tetradecanoylphorbol Acetate] results in increased activity of JUN protein (PMID 25073960)
- Methohexital inhibits the reaction [[Tetradecanoylphorbol Acetate co-treated with Ionomycin] results in increased expression of JUN mRNA] (PMID 15263067)
- Pentobarbital inhibits the reaction [[Tetradecanoylphorbol Acetate co-treated with Ionomycin] results in increased expression of JUN mRNA] (PMID 15263067)
- pyrrolidine dithiocarbamic acid promotes the reaction [[Tetradecanoylphorbol Acetate co-treated with Ionomycin] results in increased expression of JUN protein] (PMID 15477007)
- Secobarbital inhibits the reaction [[Tetradecanoylphorbol Acetate co-treated with Ionomycin] results in increased expression of JUN mRNA] (PMID 15263067)
- [Tetradecanoylphorbol Acetate co-treated with Ionomycin] results in increased expression of JUN mRNA (PMID 15263067)
- [Tetradecanoylphorbol Acetate co-treated with Ionomycin] results in increased expression of JUN protein (PMID 15477007, 9580328)
- Thiamylal inhibits the reaction [[Tetradecanoylphorbol Acetate co-treated with Ionomycin] results in increased expression of JUN mRNA] (PMID 15263067)
- Thiopental inhibits the reaction [[Tetradecanoylphorbol Acetate co-treated with Ionomycin] results in increased expression of JUN mRNA] (PMID 15263067)
- Clotrimazole inhibits the reaction [[Ionomycin co-treated with Tetraethylammonium] results in increased activity of KCNN4 protein] (PMID 14985237)
- [Ionomycin co-treated with Tetraethylammonium] results in increased activity of KCNN4 protein (PMID 14985237)
- pyrrolidine dithiocarbamic acid inhibits the reaction [[Tetradecanoylphorbol Acetate co-treated with Ionomycin] results in decreased expression of KLF4 mRNA] (PMID 15477007)
- [Tetradecanoylphorbol Acetate co-treated with Ionomycin] results in decreased expression of KLF4 mRNA (PMID 15477007)
- pyrrolidine dithiocarbamic acid inhibits the reaction [[Tetradecanoylphorbol Acetate co-treated with Ionomycin] results in increased expression of KLF6 mRNA] (PMID 15477007)
- [Tetradecanoylphorbol Acetate co-treated with Ionomycin] results in increased expression of KLF6 mRNA (PMID 15477007)
- [Ionomycin co-treated with Tetradecanoylphorbol Acetate] promotes the reaction [NFATC2 protein binds to KPNB1 protein] (PMID 17615583)
- Sodium Acetate inhibits the reaction [[Ionomycin co-treated with Tetradecanoylphorbol Acetate] promotes the reaction [NFATC2 protein binds to KPNB1 protein]] (PMID 17615583)
- Methohexital inhibits the reaction [[Tetradecanoylphorbol Acetate co-treated with Ionomycin] results in increased activity of KRAS protein] (PMID 15263067)
- Pentobarbital inhibits the reaction [[Tetradecanoylphorbol Acetate co-treated with Ionomycin] results in increased activity of KRAS protein] (PMID 15263067)
- Secobarbital inhibits the reaction [[Tetradecanoylphorbol Acetate co-treated with Ionomycin] results in increased activity of KRAS protein] (PMID 15263067)
- Thiamylal inhibits the reaction [[Tetradecanoylphorbol Acetate co-treated with Ionomycin] results in increased activity of KRAS protein] (PMID 15263067)
- [bathocuproine sulfonate co-treated with pyrrolidine dithiocarbamic acid] inhibits the reaction [[Tetradecanoylphorbol Acetate co-treated with Ionomycin] results in increased expression of LCP1 mRNA] (PMID 15477007)
- [Tetradecanoylphorbol Acetate co-treated with Ionomycin] results in increased expression of LCP1 mRNA (PMID 15477007)
- [bathocuproine sulfonate co-treated with pyrrolidine dithiocarbamic acid] inhibits the reaction [[Tetradecanoylphorbol Acetate co-treated with Ionomycin] results in decreased expression of LTBP4 mRNA] (PMID 15477007)
- pyrrolidine dithiocarbamic acid inhibits the reaction [[Tetradecanoylphorbol Acetate co-treated with Ionomycin] results in decreased expression of LTBP4 mRNA] (PMID 15477007)
- [Tetradecanoylphorbol Acetate co-treated with Ionomycin] results in decreased expression of LTBP4 mRNA (PMID 15477007)
- pyrrolidine dithiocarbamic acid inhibits the reaction [[Tetradecanoylphorbol Acetate co-treated with Ionomycin] results in decreased expression of MAP2K2 mRNA] (PMID 15477007)
- [Tetradecanoylphorbol Acetate co-treated with Ionomycin] results in decreased expression of MAP2K2 mRNA (PMID 15477007)
- 1-Butanol inhibits the reaction [[4-O-methyl-12-O-tetradecanoylphorbol 13-acetate co-treated with Ionomycin] results in increased phosphorylation of and results in increased activity of MAPK1 protein] (PMID 18423386)
- bathocuproine sulfonate inhibits the reaction [pyrrolidine dithiocarbamic acid promotes the reaction [[Tetradecanoylphorbol Acetate co-treated with Ionomycin] results in increased phosphorylation of MAPK1 protein]] (PMID 15477007)
- [Ionomycin co-treated with Tetradecanoylphorbol Acetate] results in increased phosphorylation of MAPK1 protein (PMID 23775084)
- Okadaic Acid promotes the reaction [[Ionomycin co-treated with Tetradecanoylphorbol Acetate] results in increased phosphorylation of MAPK1 protein] (PMID 23775084)
- PLD2 protein promotes the reaction [[Tetradecanoylphorbol Acetate co-treated with Ionomycin] results in increased phosphorylation of and results in increased activity of MAPK1 protein] (PMID 18423386)
- PPP2CA protein affects the reaction [[Ionomycin co-treated with Tetradecanoylphorbol Acetate] results in increased phosphorylation of MAPK1 protein] (PMID 23775084)
- PPP2CB protein affects the reaction [[Ionomycin co-treated with Tetradecanoylphorbol Acetate] results in increased phosphorylation of MAPK1 protein] (PMID 23775084)
- pyrrolidine dithiocarbamic acid promotes the reaction [[Tetradecanoylphorbol Acetate co-treated with Ionomycin] results in increased phosphorylation of MAPK1 protein] (PMID 15477007)
- [Tetradecanoylphorbol Acetate co-treated with Ionomycin] results in increased phosphorylation of and results in increased activity of MAPK1 protein (PMID 18423386)
- [Tetradecanoylphorbol Acetate co-treated with Ionomycin] results in increased phosphorylation of MAPK1 protein (PMID 15477007, 23134680)
- bathocuproine sulfonate inhibits the reaction [pyrrolidine dithiocarbamic acid promotes the reaction [[Tetradecanoylphorbol Acetate co-treated with Ionomycin] results in increased phosphorylation of MAPK3 protein]] (PMID 15477007)
- [Ionomycin co-treated with Tetradecanoylphorbol Acetate] results in increased phosphorylation of MAPK3 protein (PMID 23775084)
- Okadaic Acid promotes the reaction [[Ionomycin co-treated with Tetradecanoylphorbol Acetate] results in increased phosphorylation of MAPK3 protein] (PMID 23775084)
- PLD2 protein promotes the reaction [[Tetradecanoylphorbol Acetate co-treated with Ionomycin] results in increased phosphorylation of and results in increased activity of MAPK3 protein] (PMID 18423386)
- PPP2CA protein affects the reaction [[Ionomycin co-treated with Tetradecanoylphorbol Acetate] results in increased phosphorylation of MAPK3 protein] (PMID 23775084)
- PPP2CB protein affects the reaction [[Ionomycin co-treated with Tetradecanoylphorbol Acetate] results in increased phosphorylation of MAPK3 protein] (PMID 23775084)
- pyrrolidine dithiocarbamic acid promotes the reaction [[Tetradecanoylphorbol Acetate co-treated with Ionomycin] results in increased phosphorylation of MAPK3 protein] (PMID 15477007)
- [Tetradecanoylphorbol Acetate co-treated with Ionomycin] results in increased phosphorylation of and results in increased activity of MAPK3 protein (PMID 18423386)
- [Tetradecanoylphorbol Acetate co-treated with Ionomycin] results in increased phosphorylation of MAPK3 protein (PMID 15477007, 23134680)
- U 0126 inhibits the reaction [[4-O-methyl-12-O-tetradecanoylphorbol 13-acetate co-treated with Ionomycin] results in increased phosphorylation of and results in increased activity of MAPK3 protein] (PMID 18423386)
- Amiodarone inhibits the reaction [[Ionomycin co-treated with Tetradecanoylphorbol Acetate] results in increased phosphorylation of MAPK8 protein] (PMID 25073960)
- [Ionomycin co-treated with Tetradecanoylphorbol Acetate] results in increased phosphorylation of MAPK8 protein (PMID 25073960)
- [bathocuproine sulfonate co-treated with pyrrolidine dithiocarbamic acid] inhibits the reaction [[Tetradecanoylphorbol Acetate co-treated with Ionomycin] results in increased expression of MYC mRNA] (PMID 15477007)
- pyrrolidine dithiocarbamic acid inhibits the reaction [[Tetradecanoylphorbol Acetate co-treated with Ionomycin] results in increased expression of MYC mRNA] (PMID 15477007)
- [Tetradecanoylphorbol Acetate co-treated with Ionomycin] results in increased expression of MYC mRNA (PMID 15477007)
- [bathocuproine sulfonate co-treated with pyrrolidine dithiocarbamic acid] inhibits the reaction [[Tetradecanoylphorbol Acetate co-treated with Ionomycin] results in decreased expression of NAA80 mRNA] (PMID 15477007)
- [Tetradecanoylphorbol Acetate co-treated with Ionomycin] results in decreased expression of NAA80 mRNA (PMID 15477007)
- [bathocuproine sulfonate co-treated with pyrrolidine dithiocarbamic acid] inhibits the reaction [[Tetradecanoylphorbol Acetate co-treated with Ionomycin] results in increased expression of NELL1 mRNA] (PMID 15477007)
- [Tetradecanoylphorbol Acetate co-treated with Ionomycin] results in increased expression of NELL1 mRNA (PMID 15477007)
- Acetic Acid inhibits the reaction [[Ionomycin co-treated with Tetradecanoylphorbol Acetate] results in increased activity of NFATC2 protein] (PMID 17615583)
- [Ionomycin co-treated with Tetradecanoylphorbol Acetate] affects the localization of NFATC2 protein (PMID 17615583)
- [Ionomycin co-treated with Tetradecanoylphorbol Acetate] results in increased activity of NFATC2 protein (PMID 17615583)
- Sodium Acetate inhibits the reaction [[Ionomycin co-treated with Tetradecanoylphorbol Acetate] affects the localization of NFATC2 protein] (PMID 17615583)
- Sodium Acetate inhibits the reaction [[Ionomycin co-treated with Tetradecanoylphorbol Acetate] results in increased activity of NFATC2 protein] (PMID 17615583)
- [Ionomycin co-treated with Tetradecanoylphorbol Acetate] results in increased expression of NFE2L2 protein (PMID 24632381)
- Amiodarone inhibits the reaction [[Ionomycin co-treated with Tetradecanoylphorbol Acetate] results in increased degradation of NFKBIA protein] (PMID 25073960)
- benzyloxycarbonylleucyl-leucyl-leucine aldehyde inhibits the reaction [[Tetradecanoylphorbol Acetate co-treated with Ionomycin] results in increased degradation of NFKBIA protein] (PMID 15477007)
- [Ionomycin co-treated with Tetradecanoylphorbol Acetate] results in increased degradation of NFKBIA protein (PMID 25073960)
- [Tetradecanoylphorbol Acetate co-treated with Ionomycin] results in increased degradation of NFKBIA protein (PMID 15477007)
- pyrrolidine dithiocarbamic acid inhibits the reaction [[Tetradecanoylphorbol Acetate co-treated with Ionomycin] results in decreased expression of NKG7 mRNA] (PMID 15477007)
- [Tetradecanoylphorbol Acetate co-treated with Ionomycin] results in decreased expression of NKG7 mRNA (PMID 15477007)
- [bathocuproine sulfonate co-treated with pyrrolidine dithiocarbamic acid] inhibits the reaction [[Tetradecanoylphorbol Acetate co-treated with Ionomycin] results in increased expression of NMI mRNA] (PMID 15477007)
- [Tetradecanoylphorbol Acetate co-treated with Ionomycin] results in increased expression of NMI mRNA (PMID 15477007)
- pyrrolidine dithiocarbamic acid inhibits the reaction [[Tetradecanoylphorbol Acetate co-treated with Ionomycin] results in decreased expression of NOTCH3 mRNA] (PMID 15477007)
- [Tetradecanoylphorbol Acetate co-treated with Ionomycin] results in decreased expression of NOTCH3 mRNA (PMID 15477007)
- [bathocuproine sulfonate co-treated with pyrrolidine dithiocarbamic acid] inhibits the reaction [[Tetradecanoylphorbol Acetate co-treated with Ionomycin] results in increased expression of NR4A3 mRNA] (PMID 15477007)
- [Tetradecanoylphorbol Acetate co-treated with Ionomycin] results in increased expression of NR4A3 mRNA (PMID 15477007)
- pyrrolidine dithiocarbamic acid inhibits the reaction [[Tetradecanoylphorbol Acetate co-treated with Ionomycin] results in decreased expression of PNPLA4 mRNA] (PMID 15477007)
- [Tetradecanoylphorbol Acetate co-treated with Ionomycin] results in decreased expression of PNPLA4 mRNA (PMID 15477007)
- [Tetradecanoylphorbol Acetate co-treated with Ionomycin] results in increased activity of POU2F1 protein (PMID 16241859)
